Transport (pathway) (part 2 of 3)

ModelSEED model template for archaea, version 6. Each reaction is followed by the functional roles that bring it into a model.

Methyl sulfide [cytosol] <=> Methyl sulfide [extracellular] (rxn08359; universal)
H+ [extracellular] + Deoxyuridine [extracellular] <=> H+ [cytosol] + Deoxyuridine [cytosol] (rxn08376; conditional)
  requires: Nucleoside permease NupC OR Nucleoside permease nupG
Ethanol [cytosol] <=> Ethanol [extracellular] (rxn08428; spontaneous)
Fe+2 [cytosol] <=> Fe+2 [extracellular] (rxn08475; conditional)
  requires: Ferrous iron transport protein B OR Ferrous iron transporter FeoB OR Ferrous iron transport permease EfeU
H+ [extracellular] + Enterobactin [cytosol] <=> H+ [cytosol] + Enterobactin [extracellular] (rxn08508; conditional)
  requires: Enterobactin exporter EntS
H+ [extracellular] + fructoselysine [extracellular] <=> H+ [cytosol] + fructoselysine [cytosol] (rxn08533; conditional)
  requires: Fructoselysine/psicoselysine transporter FrlA
Phosphoenolpyruvate [cytosol] + D-Fructose [extracellular] => Pyruvate [cytosol] + D-fructose-6-phosphate [cytosol] (rxn08535; conditional)
  requires: PTS system, fructose- and mannose-inducible IIA component (EC 2.7.1.69) AND PTS system, fructose- and mannose-inducible IIC component (EC 2.7.1.69) AND PTS system, fructose- and mannose-inducible IID component AND PTS system, fructose- and mannose-inducible IIC component AND PTS system, fructose- and mannose-inducible IID component (EC 2.7.1.69) AND PTS system, fructose- and mannose-inducible IIB component (EC 2.7.1.69) AND PTS system, fructose- and mannose-inducible IIA component AND PTS system, fructose- and mannose-inducible IIB component
2 H+ [extracellular] + Fumarate [extracellular] <=> 2 H+ [cytosol] + Fumarate [cytosol] (rxn08542; conditional)
  requires: Aerobic C4-dicarboxylate transporter for fumarate, L-malate, D-malate, succunate, aspartate
H+ [extracellular] + D-Galactonate [extracellular] <=> H+ [cytosol] + D-Galactonate [cytosol] (rxn08578; conditional)
  requires: D-galactonate transporter
H2O [cytosol] + D-Glucose [cytosol] + Ubiquinone-8 [extracellular] => H+ [cytosol] + GLCN [cytosol] + Ubiquinol-8 [extracellular] (rxn08608; conditional)
  requires: Soluble aldose sugar dehydrogenase, PQQ-dependent (EC 1.1.5.-) OR Glucose dehydrogenase, PQQ-dependent (EC 1.1.5.2)
L-Glutamate [extracellular] + GABA [cytosol] <=> L-Glutamate [cytosol] + GABA [extracellular] (rxn08628; conditional)
  requires: Probable glutamate/gamma-aminobutyrate antiporter
Glycine [extracellular] + Na+ [extracellular] <=> Glycine [cytosol] + Na+ [cytosol] (rxn08661; conditional)
  requires: Na(+)-linked D-alanine glycine permease
H2S [cytosol] <=> H2S [extracellular] (rxn08689; spontaneous)
H2 [cytosol] <=> H2 [extracellular] (rxn08691; spontaneous)
H2O [cytosol] + ATP [cytosol] + Hg2+ [cytosol] => ADP [cytosol] + Phosphate [cytosol] + H+ [cytosol] + Hg2+ [extracellular] (rxn08715; conditional)
  requires: Lead, cadmium, zinc and mercury transporting ATPase (EC 3.6.3.3) (EC 3.6.3.5)
H+ [extracellular] + L-Homoserine [cytosol] => H+ [cytosol] + L-Homoserine [extracellular] (rxn08722; conditional)
  requires: Threonine/homoserine exporter RhtA
2 H+ [cytosol] + H2 [cytosol] + Ubiquinone-8 [cytosol] => 2 H+ [extracellular] + Ubiquinol-8 [cytosol] (rxn08734; conditional)
  requires: Uptake [NiFe] hydrogenase, large subunit HyaB (EC 1.12.99.6) AND Formate hydrogenlyase subunit 3 AND Formate hydrogenlyase subunit 4 AND Uptake hydrogenase large subunit (EC 1.12.99.6) AND Formate hydrogenlyase subunit 2 AND Formate hydrogenlyase subunit 6 AND Uptake [NiFe] hydrogenase, small subunit HyaA (EC 1.12.99.6) AND Formate hydrogenlyase subunit 5 AND Ni/Fe-hydrogenase 2 small subunit HybO (EC 1.12.99.6) AND Cytochrome d ubiquinol oxidase subunit I (EC 1.10.3.-) AND Formate hydrogenlyase subunit 7 AND Ni/Fe-hydrogenase 2 large subunit HybC (EC 1.12.99.6) AND Ni,Fe-hydrogenase III medium subunit AND Uptake hydrogenase small subunit precursor (EC 1.12.99.6) AND Formate hydrogenlyase complex 3 iron-sulfur protein AND Ni,Fe-hydrogenase I cytochrome b subunit
2 H+ [cytosol] + H2 [cytosol] + Menaquinone 8 [cytosol] <=> 2 H+ [extracellular] + Menaquinol 8 [cytosol] (rxn08735; conditional)
  requires: Uptake hydrogenase large subunit (EC 1.12.99.6) AND Uptake hydrogenase small subunit precursor (EC 1.12.99.6)
2 H+ [cytosol] + H2 [cytosol] + 2-Demethylmenaquinone 8 [cytosol] <=> 2 H+ [extracellular] + 2-Demethylmenaquinol 8 [cytosol] (rxn08736; conditional)
  requires: Uptake hydrogenase large subunit (EC 1.12.99.6) AND Uptake hydrogenase small subunit precursor (EC 1.12.99.6)
H+ [extracellular] + L-Idonate [extracellular] <=> H+ [cytosol] + L-Idonate [cytosol] (rxn08742; conditional)
  requires: L-idonate, D-gluconate, 5-keto-D-gluconate transporter
H2O [cytosol] + ATP [cytosol] + K+ [extracellular] => ADP [cytosol] + Phosphate [cytosol] + H+ [cytosol] + K+ [cytosol] (rxn08762; conditional)
  requires: Potassium-transporting ATPase B chain (EC 3.6.3.12) (TC 3.A.3.7.1) AND Potassium-transporting ATPase C chain (EC 3.6.3.12) (TC 3.A.3.7.1) AND Potassium-transporting ATPase A chain (EC 3.6.3.12) (TC 3.A.3.7.1)
H+ [extracellular] + LACT [extracellular] <=> H+ [cytosol] + LACT [cytosol] (rxn08781; conditional)
  requires: Lactose permease
L-Lysine [extracellular] + H+ [extracellular] <=> L-Lysine [cytosol] + H+ [cytosol] (rxn08854; conditional)
  requires: Lysine-specific permease
2 H+ [extracellular] + L-Malate [extracellular] <=> 2 H+ [cytosol] + L-Malate [cytosol] (rxn08865; conditional)
  requires: Aerobic C4-dicarboxylate transporter for fumarate, L-malate, D-malate, succunate, aspartate
H2O [cytosol] + ATP [cytosol] + Maltohexaose [extracellular] => ADP [cytosol] + Phosphate [cytosol] + H+ [cytosol] + Maltohexaose [cytosol] (rxn08869; conditional)
  requires: Maltoporin (maltose/maltodextrin high-affinity receptor, phage lambda receptor protein) AND Maltose/maltodextrin ABC transporter, substrate binding periplasmic protein MalE AND Maltose/maltodextrin ABC transporter, permease protein MalF AND Maltose/maltodextrin ABC transporter, permease protein MalG AND Maltose/maltodextrin transport ATP-binding protein MalK (EC 3.6.3.19)
2 Phosphate [cytosol] + D-mannose-6-phosphate [extracellular] <=> 2 Phosphate [extracellular] + D-mannose-6-phosphate [cytosol] (rxn08879; conditional)
  requires: Hexose phosphate transport protein UhpT
Phosphoenolpyruvate [cytosol] + alpha-Mannosylglycerate [extracellular] + H+ [cytosol] => Pyruvate [cytosol] + 2(alpha-D-Mannosyl-6-phosphate)-D-glycerate [cytosol] (rxn08882; conditional)
  requires: PTS system, 2-O-alpha-mannosyl-D-glycerate-specific IIA component AND PTS system, 2-O-alpha-mannosyl-D-glycerate-specific IIA component (EC 2.7.1.195) AND PTS system, 2-O-alpha-mannosyl-D-glycerate-specific IIB component AND PTS system, 2-O-alpha-mannosyl-D-glycerate-specific IIB component (EC 2.7.1.195) AND PTS system, 2-O-alpha-mannosyl-D-glycerate-specific IIC component
Nitrous oxide [cytosol] <=> Nitrous oxide [extracellular] (rxn08966; spontaneous)
Nicotinamide ribonucleotide [extracellular] <=> Nicotinamide ribonucleotide [cytosol] (rxn08995; conditional)
  requires: Ribosyl nicotinamide transporter, PnuC-like
Nitrite [cytosol] <=> Nitrite [extracellular] (rxn08999; conditional)
  requires: Nitrite extrusion protein NarK
H+ [extracellular] + Nitrate [cytosol] + Ubiquinol-8 [cytosol] => H2O [cytosol] + Nitrite [cytosol] + Ubiquinone-8 [cytosol] + H+ [cytosol] (rxn09001; conditional)
  requires: Assimilatory nitrate reductase large subunit (EC:1.7.99.4) AND Ferredoxin-type protein NapG (periplasmic nitrate reductase) AND Respiratory nitrate reductase beta chain (EC 1.7.99.4) AND Respiratory nitrate reductase gamma chain (EC 1.7.99.4) AND Respiratory nitrate reductase subunit, conjectural (EC 1.7.99.4) AND Polyferredoxin NapH (periplasmic nitrate reductase) AND Cytochrome c-type protein NapC AND Respiratory nitrate reductase delta chain (EC 1.7.99.4) AND Periplasmic nitrate reductase (EC 1.7.99.4) AND Respiratory nitrate reductase alpha chain (EC 1.7.99.4)
H+ [extracellular] + Nitrate [cytosol] + Menaquinol 8 [cytosol] => H2O [cytosol] + Nitrite [cytosol] + Menaquinone 8 [cytosol] + H+ [cytosol] (rxn09003; conditional)
  requires: Respiratory nitrate reductase beta chain (EC 1.7.99.4) AND Respiratory nitrate reductase gamma chain (EC 1.7.99.4) AND Respiratory nitrate reductase delta chain (EC 1.7.99.4) AND Assimilatory nitrate reductase large subunit (EC:1.7.99.4) AND Periplasmic nitrate reductase (EC 1.7.99.4) AND Respiratory nitrate reductase alpha chain (EC 1.7.99.4)
Nitrite [cytosol] + Nitrate [extracellular] <=> Nitrite [extracellular] + Nitrate [cytosol] (rxn09004; conditional)
  requires: Nitrate/nitrite transporter OR Nitrate/nitrite transporter NarK OR Nitrate/nitrite transporter NarK/U OR Nitrate/nitrite transporter NarT OR Nitrate/nitrite transporter NarU OR Nitrate/nitrite transporter NarK/U 1 OR Nitrate/nitrite transporter CHU_1319, NarK/U family OR Uncharacterized MFS-type transporter MSMEG_0433, NarK/U family
NO [cytosol] <=> NO [extracellular] (rxn09008; spontaneous)
Ornithine [extracellular] <=> Ornithine [cytosol] (rxn09048; conditional)
  requires: Ornithine transporter
PAN [extracellular] + Na+ [extracellular] <=> PAN [cytosol] + Na+ [cytosol] (rxn09165; conditional)
  requires: Pantothenate:Na+ symporter (TC 2.A.21.1.1)
Propionate [extracellular] + Na+ [extracellular] <=> Propionate [cytosol] + Na+ [cytosol] (rxn09171; conditional)
  requires: Proline/sodium symporter PutP (TC 2.A.21.2.1)
H+ [extracellular] + Phenylpropanoate [extracellular] <=> H+ [cytosol] + Phenylpropanoate [cytosol] (rxn09182; conditional)
  requires: Probable 3-phenylpropionic acid transporter
L-Proline [extracellular] <=> L-Proline [cytosol] (rxn09193; conditional)
  requires: L-Proline/Glycine betaine transporter ProP
H+ [extracellular] + psicoselysine [extracellular] <=> H+ [cytosol] + psicoselysine [cytosol] (rxn09195; conditional)
  requires: Fructoselysine/psicoselysine transporter FrlA
Ornithine [cytosol] + Putrescine [extracellular] <=> Ornithine [extracellular] + Putrescine [cytosol] (rxn09214; conditional)
  requires: Putrescine/proton symporter, putrescine/ornithine antiporter PotE
Phosphoenolpyruvate [cytosol] + Sorbitol [extracellular] => Pyruvate [cytosol] + D-glucitol 6-phosphate [cytosol] (rxn09242; conditional)
  requires: PTS system, glucitol/sorbitol-specific IIB component (EC 2.7.1.198) AND PTS system, glucitol/sorbitol-specific IIC component (EC 2.7.1.69) AND PTS system, glucitol/sorbitol-specific IIA component AND PTS system, glucitol/sorbitol-specific IIC component AND PTS system, glucitol/sorbitol-specific IIC component 2 AND PTS system, glucitol/sorbitol-specific IIA component (EC 2.7.1.198) AND PTS system, glucitol/sorbitol-specific IIB component and second of two IIC components (EC 2.7.1.69) AND PTS system, glucitol/sorbitol-specific IIA component (EC 2.7.1.69)
H+ [extracellular] + Shikimate [extracellular] <=> H+ [cytosol] + Shikimate [cytosol] (rxn09256; conditional)
  requires: Shikimate transporter
Sulfite [cytosol] <=> Sulfite [extracellular] (rxn09260; universal)
H+ [extracellular] + L-Threonine [cytosol] => H+ [cytosol] + L-Threonine [extracellular] (rxn09304; conditional)
  requires: Threonine/homoserine exporter RhtA
H+ [extracellular] + (CH3)3NO [extracellular] + Menaquinol 8 [cytosol] => H2O [extracellular] + (CH3)3N [extracellular] + Menaquinone 8 [cytosol] (rxn09314; conditional)
  requires: Cytochrome c-type protein TorC OR Trimethylamine-N-oxide reductase (EC 1.6.6.9) OR Cytochrome c-type protein TorY OR Trimethylamine-N-oxide reductase associated c-type cytochrome, TorY OR Trimethylamine-N-oxide reductase associated c-type cytochrome, TorC
H+ [cytosol] + (CH3)3NO [cytosol] + 2-Demethylmenaquinol 8 [extracellular] => H2O [cytosol] + (CH3)3N [cytosol] + 2-Demethylmenaquinone 8 [extracellular] (rxn09316; conditional)
  requires: Cytochrome c-type protein TorC OR Trimethylamine-N-oxide reductase (EC 1.6.6.9) OR Cytochrome c-type protein TorY
(CH3)3N [cytosol] <=> (CH3)3N [extracellular] (rxn09318; conditional)
  requires: Trimethylamine permease
H2S2O3 [cytosol] <=> H2S2O3 [extracellular] (rxn09330; universal)
H2O [cytosol] + ATP [cytosol] + tungstate [extracellular] => ADP [cytosol] + Phosphate [cytosol] + H+ [cytosol] + tungstate [cytosol] (rxn09333; conditional)
  requires: Tungstate ABC transporter, substrate-binding protein WtpA AND Tungstate ABC transporter, ATP-binding protein AND Tungstate ABC transporter, substrate-binding protein AND Tungstate ABC transporter, ATP-binding protein WtpC AND Tungstate ABC transporter, permease protein WtpB AND Tungstate ABC transporter, permease protein AND Tungstate ABC transporter, periplasmic substrate-binding protein WtpA
H2O [cytosol] + ATP [cytosol] + Zn2+ [cytosol] <=> ADP [cytosol] + Phosphate [cytosol] + Zn2+ [extracellular] + H+ [cytosol] (rxn09388; conditional)
  requires: Cadmium, zinc and cobalt-transporting P-type ATPase (EC 3.6.3.3) (EC 3.6.3.5)
Zymosterol [extracellular] <=> Zymosterol [cytosol] (rxn09649; gapfilling)
Xylitol [extracellular] <=> Xylitol [cytosol] (rxn09651; gapfilling)
2 H+ [extracellular] + Urea [extracellular] <=> 2 H+ [cytosol] + Urea [cytosol] (rxn09653; gapfilling)
H+ [extracellular] + TRHL [extracellular] <=> H+ [cytosol] + TRHL [cytosol] (rxn09655; gapfilling)
H+ [extracellular] + Sucrose [extracellular] <=> H+ [cytosol] + Sucrose [cytosol] (rxn09658; gapfilling)
Spermine [extracellular] <=> Spermine [cytosol] (rxn09659; gapfilling)
H+ [extracellular] + Spermidine [extracellular] <=> H+ [cytosol] + Spermidine [cytosol] (rxn09660; gapfilling)
H+ [extracellular] + D-Ribose [extracellular] <=> H+ [cytosol] + D-Ribose [cytosol] (rxn09663; gapfilling)
Adenosine 3-5-bisphosphate [extracellular] <=> Adenosine 3-5-bisphosphate [cytosol] (rxn09665; gapfilling)
octadecynoate [extracellular] <=> octadecynoate [cytosol] (rxn09667; gapfilling)
H+ [extracellular] + Nicotinamide ribonucleotide [extracellular] <=> H+ [cytosol] + Nicotinamide ribonucleotide [cytosol] (rxn09670; gapfilling)
L-Methionine [extracellular] + H+ [extracellular] <=> L-Methionine [cytosol] + H+ [cytosol] (rxn09672; gapfilling)
H+ [extracellular] + Maltose [extracellular] <=> H+ [cytosol] + Maltose [cytosol] (rxn09673; gapfilling)
L-Glutamine [extracellular] + H+ [extracellular] <=> L-Glutamine [cytosol] + H+ [cytosol] (rxn09678; gapfilling)
Glycolaldehyde [extracellular] <=> Glycolaldehyde [cytosol] (rxn09680; gapfilling)
H+ [extracellular] + D-Fructose [extracellular] <=> H+ [cytosol] + D-Fructose [cytosol] (rxn09681; gapfilling)
TTP [extracellular] <=> TTP [cytosol] (rxn09686; gapfilling)
H+ [extracellular] + 7-8-Diaminononanoate [extracellular] <=> H+ [cytosol] + 7-8-Diaminononanoate [cytosol] (rxn09689; gapfilling)
H+ [extracellular] + L-Cysteine [extracellular] <=> H+ [cytosol] + L-Cysteine [cytosol] (rxn09690; gapfilling)
H+ [extracellular] + BIOT [extracellular] <=> H+ [cytosol] + BIOT [cytosol] (rxn09693; gapfilling)
Allantoate [extracellular] <=> Allantoate [cytosol] (rxn09697; gapfilling)
H+ [extracellular] + 8-Amino-7-oxononanoate [extracellular] <=> H+ [cytosol] + 8-Amino-7-oxononanoate [cytosol] (rxn09701; gapfilling)
H+ [extracellular] + 5-Aminolevulinate [extracellular] <=> H+ [cytosol] + 5-Aminolevulinate [cytosol] (rxn09702; gapfilling)
0.5 O2 [cytosol] + 2 H+ [cytosol] + mql7 [cytosol] => H2O [cytosol] + 2 H+ [extracellular] + Menaquinone 7 [cytosol] (rxn10045; gapfilling)
H2O [cytosol] + ATP [cytosol] + Stachydrine [extracellular] => ADP [cytosol] + Phosphate [cytosol] + H+ [cytosol] + Stachydrine [cytosol] (rxn10073; gapfilling)
Formate [cytosol] + 3 H+ [cytosol] + Menaquinone 8 [cytosol] => CO2 [cytosol] + 2 H+ [extracellular] + Menaquinol 8 [cytosol] (rxn10115; gapfilling)
H2O [cytosol] + ATP [cytosol] + L-Cystine [extracellular] => ADP [cytosol] + Phosphate [cytosol] + H+ [cytosol] + L-Cystine [cytosol] (rxn10415; conditional)
  requires: L-cystine ABC transporter, substrate-binding protein TcyK AND L-cystine ABC transporter (wide substrate range), substrate-binding protein FliY AND L-cystine ABC transporter, substrate-binding protein TcyA / L-cystine ABC transporter, permease protein TcyB AND L-Cystine ABC transporter, periplasmic cystine-binding protein TcyJ AND L-Cystine ABC transporter, periplasmic cystine-binding protein TcyK AND Cystine ABC transporter, permease protein AND L-Cystine ABC transporter, periplasmic cystine-binding protein TcyA AND L-Cystine ABC transporter, permease protein TcyB AND L-cystine ABC transporter, substrate-binding protein TcyA AND L-Cystine ABC transporter, permease protein TcyM AND L-Cystine ABC transporter, permease protein TcyL AND L-Cystine ABC transporter, periplasmic cystine-binding protein AND Cystine ABC transporter, ATP-binding protein AND L-cystine ABC transporter, substrate-binding protein TcyJ AND L-Cystine ABC transporter, ATP-binding protein TcyN AND L-cystine ABC transporter (wide substrate range), permease protein YecS AND Cystine ABC transporter, periplasmic cystine-binding protein FliY AND L-Cystine ABC transporter, ATP-binding protein TcyC AND Cystine ABC transporter, substrate-binding protein AND L-cystine ABC transporter (wide substrate range), ATP-binding protein YecC
H+ [extracellular] + ABEE [extracellular] <=> H+ [cytosol] + ABEE [cytosol] (rxn10421; gapfilling)
H+ [extracellular] + ACTN [extracellular] <=> H+ [cytosol] + ACTN [cytosol] (rxn10426; gapfilling)
H+ [extracellular] + ALCTT [extracellular] <=> H+ [cytosol] + ALCTT [cytosol] (rxn10438; gapfilling)
H2O [cytosol] + ATP [cytosol] + Ca2+ [extracellular] => ADP [cytosol] + Phosphate [cytosol] + Ca2+ [cytosol] + H+ [cytosol] (rxn10447; gapfilling)
H2O [cytosol] + ATP [cytosol] + Cob(I)alamin-HBI [extracellular] => ADP [cytosol] + Phosphate [cytosol] + H+ [cytosol] + Cob(I)alamin-HBI [cytosol] (rxn10450; gapfilling)
H2O [cytosol] + ATP [cytosol] + Cd2+ [extracellular] => ADP [cytosol] + Phosphate [cytosol] + H+ [cytosol] + Cd2+ [cytosol] (rxn10453; gapfilling)
MTTL [extracellular] <=> MTTL [cytosol] (rxn10470; universal)
Methane [extracellular] <=> Methane [cytosol] (rxn10471; spontaneous)
CO [cytosol] <=> CO [extracellular] (rxn10480; gapfilling)
H+ [extracellular] + (CH3)2NH [extracellular] <=> H+ [cytosol] + (CH3)2NH [cytosol] (rxn10497; gapfilling)
1.8 H+ [cytosol] + H2 [extracellular] + methanophenazine (oxidized) [cytosol] => 1.8 H+ [extracellular] + methanophenazine (reduced) [cytosol] (rxn10517; gapfilling)
H2O [cytosol] + ATP [cytosol] + K+ [extracellular] => ADP [cytosol] + Phosphate [cytosol] + H+ [extracellular] + K+ [cytosol] (rxn10558; gapfilling)
H+ [extracellular] + 4-Hydroxyphenylacetate [extracellular] <=> H+ [cytosol] + 4-Hydroxyphenylacetate [cytosol] (rxn10559; gapfilling)
H+ [cytosol] + Indoleacetate [cytosol] <=> H+ [extracellular] + Indoleacetate [extracellular] (rxn10560; gapfilling)
Methanol [extracellular] <=> Methanol [cytosol] (rxn10570; spontaneous)
H+ [extracellular] + monomethylamine [extracellular] <=> H+ [cytosol] + monomethylamine [cytosol] (rxn10573; gapfilling)
1.7 Na+ [cytosol] + CoM [cytosol] + N5-methyl-tetrahydrosarcinapterin [cytosol] <=> 1.7 Na+ [extracellular] + Methyl CoM [cytosol] + tetrahydrosarcinapterin [cytosol] (rxn10576; gapfilling)
N2 [extracellular] => N2 [cytosol] (rxn10577; spontaneous)
H2O [cytosol] + ATP [cytosol] + K+ [extracellular] + Na+ [cytosol] => ADP [cytosol] + Phosphate [cytosol] + H+ [cytosol] + K+ [cytosol] + Na+ [extracellular] (rxn10578; gapfilling)
H+ [extracellular] + PACT [extracellular] <=> H+ [cytosol] + PACT [cytosol] (rxn10587; gapfilling)
H+ [extracellular] + Sulfite [extracellular] <=> H+ [cytosol] + Sulfite [cytosol] (rxn10604; gapfilling)
S [extracellular] <=> S [cytosol] (rxn10605; gapfilling)
H+ [extracellular] + (CH3)3N [extracellular] <=> H+ [cytosol] + (CH3)3N [cytosol] (rxn10614; gapfilling)
unknown degradation product of cbl1 for adocbl-HBI synthesis [extracellular] <=> unknown degradation product of cbl1 for adocbl-HBI synthesis [cytosol] (rxn10616; gapfilling)
unknown riboflavin degradation product [extracellular] <=> unknown riboflavin degradation product [cytosol] (rxn10617; gapfilling)
2 Cytochrome c3+ [extracellular] + QH2 [extracellular] <=> 2 H+ [cytosol] + 2 Cytochrome c2+ [extracellular] + Q [extracellular] (rxn10811; gapfilling)
H+ [extracellular] + L-Lactate [cytosol] <=> H+ [cytosol] + L-Lactate [extracellular] (rxn10818; gapfilling)
phenol palmitic acid [extracellular] <=> phenol palmitic acid [cytosol] (rxn10819; gapfilling)
K+ [cytosol] + Na+ [extracellular] <=> K+ [extracellular] + Na+ [cytosol] (rxn10820; gapfilling)
H2O [cytosol] + ATP [cytosol] + D-Arabinose [extracellular] => ADP [cytosol] + Phosphate [cytosol] + H+ [cytosol] + D-Arabinose [cytosol] (rxn10822; gapfilling)
phenol phthiocerol dimycocerosate (Mtb) [cytosol] <=> phenol phthiocerol dimycocerosate (Mtb) [extracellular] (rxn10825; gapfilling)
H2CO3 [extracellular] <=> H2CO3 [cytosol] (rxn10826; gapfilling)
bimane [cytosol] <=> bimane [extracellular] (rxn10830; gapfilling)
H2O [cytosol] + ATP [cytosol] + Maltoheptaose [extracellular] => ADP [cytosol] + Phosphate [cytosol] + H+ [cytosol] + Maltoheptaose [cytosol] (rxn10833; gapfilling)
acetyl-cystine-bimane [cytosol] <=> acetyl-cystine-bimane [extracellular] (rxn10835; gapfilling)
phthiocerol dimycocerosate A (Mtb) [cytosol] <=> phthiocerol dimycocerosate A (Mtb) [extracellular] (rxn10837; gapfilling)
H2O [cytosol] + ATP [cytosol] + TRHL [extracellular] => ADP [cytosol] + Phosphate [cytosol] + H+ [cytosol] + TRHL [cytosol] (rxn10839; gapfilling)
  requires: Trehalose ABC transporter, permease component 2 AND Trehalose ABC transporter, permease protein AND Trehalose ABC transporter, permease component 1 AND Trehalose ABC transporter, substrate-binding protein AND Trehalose/maltose ABC transporter, substrate binding periplasmic protein AND Trehalose ABC transporter, ATP-binding protein
H2O [cytosol] + ATP [cytosol] + Citrate [extracellular] => ADP [cytosol] + Phosphate [cytosol] + H+ [cytosol] + Citrate [cytosol] (rxn10842; gapfilling)
Nicotinamide [extracellular] <=> Nicotinamide [cytosol] (rxn10867; gapfilling)
H2O [cytosol] + ATP [cytosol] + L-Serine [extracellular] => ADP [cytosol] + Phosphate [cytosol] + L-Serine [cytosol] + H+ [cytosol] (rxn10883; gapfilling)
H+ [extracellular] + Fumarate [cytosol] <=> H+ [cytosol] + Fumarate [extracellular] (rxn10901; gapfilling)
NADPH [cytosol] + 3 H+ [cytosol] + Menaquinone6 [cytosol] <=> NADP [cytosol] + 2 H+ [extracellular] + Menaquinol6 [cytosol] (rxn10910; gapfilling)
Acetamide [extracellular] <=> Acetamide [cytosol] (rxn10936; gapfilling)
Acrylamide [extracellular] <=> Acrylamide [cytosol] (rxn10941; gapfilling)
2 H+ [cytosol] + H2 [extracellular] + Menaquinone6 [cytosol] => 2 H+ [extracellular] + Menaquinol6 [cytosol] (rxn10968; gapfilling)
H+ [extracellular] + Nitrate [cytosol] <=> H+ [cytosol] + Nitrate [extracellular] (rxn10977; gapfilling)
H+ [extracellular] + Orotate [extracellular] <=> H+ [cytosol] + Orotate [cytosol] (rxn10978; gapfilling)
Pimelate [extracellular] <=> Pimelate [cytosol] (rxn10979; gapfilling)
2 H+ [cytosol] + 2 Cytochrome c3+ [cytosol] + Menaquinol6 [cytosol] <=> 4 H+ [extracellular] + 2 Cytochrome c2+ [cytosol] + Menaquinone6 [cytosol] (rxn10990; gapfilling)
Ca2+ [extracellular] + Citrate [extracellular] <=> Ca2+ [cytosol] + Citrate [cytosol] (rxn11077; gapfilling)
Citrate [extracellular] + Mg [extracellular] <=> Citrate [cytosol] + Mg [cytosol] (rxn11078; gapfilling)
H+ [extracellular] + Lactate [extracellular] <=> H+ [cytosol] + Lactate [cytosol] (rxn11116; gapfilling)
2 H+ [extracellular] + L-Malate [extracellular] + Na+ [cytosol] + Lactate [cytosol] <=> 2 H+ [cytosol] + L-Malate [cytosol] + Na+ [extracellular] + Lactate [extracellular] (rxn11137; gapfilling)
H+ [extracellular] + DPEP [extracellular] <=> H+ [cytosol] + DPEP [cytosol] (rxn11229; gapfilling)
H+ [extracellular] + TPEP [extracellular] <=> H+ [cytosol] + TPEP [cytosol] (rxn11230; gapfilling)
ACTN [cytosol] <=> ACTN [extracellular] (rxn11319; gapfilling)
ALCTT [cytosol] <=> ALCTT [extracellular] (rxn11320; gapfilling)
BDOH [cytosol] <=> BDOH [extracellular] (rxn11322; spontaneous)
H+ [extracellular] + Cysteine [extracellular] <=> H+ [cytosol] + L-Cysteine [cytosol] (rxn11324; gapfilling)
DTYL [cytosol] <=> DTYL [extracellular] (rxn11325; gapfilling)
HPL [cytosol] <=> HPL [extracellular] (rxn11329; gapfilling)
H+ [extracellular] + Nicotinamide [extracellular] <=> H+ [cytosol] + Nicotinamide [cytosol] (rxn11334; gapfilling)
PACT [cytosol] <=> PACT [extracellular] (rxn11336; gapfilling)
PLCT [cytosol] <=> PLCT [extracellular] (rxn11338; gapfilling)
Phosphoenolpyruvate [cytosol] + Galactose [extracellular] <=> Pyruvate [cytosol] + 6-Phospho-D-galactose [cytosol] (rxn11342; gapfilling)
  requires: PTS system, galactose-specific IIA component (EC 2.7.1.204) AND PTS system, galactose-specific IIC component AND PTS system, galactose-specific IIB component (EC 2.7.1.204) AND PTS system, galactose-specific IIB component (EC 2.7.1.69) AND PTS system, galactose-specific IIC component (EC 2.7.1.69) AND PTS system, galactose-specific IIA component (EC 2.7.1.69)
H+ [extracellular] + N-Acetyl-D-chondrosamine [extracellular] <=> H+ [cytosol] + N-Acetyl-D-chondrosamine [cytosol] (rxn11396; gapfilling)
H+ [extracellular] + beta-Methylglucoside [extracellular] <=> H+ [cytosol] + beta-Methylglucoside [cytosol] (rxn11397; gapfilling)
2 H+ [extracellular] + meso-Tartrate [extracellular] <=> 2 H+ [cytosol] + meso-Tartrate [cytosol] (rxn11398; gapfilling)
H+ [extracellular] + L-Gulonolactone [extracellular] <=> H+ [cytosol] + L-Gulonolactone [cytosol] (rxn11399; gapfilling)
H+ [extracellular] + 2',3'-Cyclic AMP [extracellular] <=> H+ [cytosol] + 2',3'-Cyclic AMP [cytosol] (rxn11400; gapfilling)
H+ [extracellular] + 2',3'-Cyclic CMP [extracellular] <=> H+ [cytosol] + 2',3'-Cyclic CMP [cytosol] (rxn11401; gapfilling)
H+ [extracellular] + 2',3'-Cyclic UMP [extracellular] <=> H+ [cytosol] + 2',3'-Cyclic UMP [cytosol] (rxn11402; gapfilling)
H+ [extracellular] + Uridine 2'-phosphate [extracellular] <=> H+ [cytosol] + Uridine 2'-phosphate [cytosol] (rxn11403; gapfilling)
H+ [extracellular] + Methyl beta-D-galactoside [extracellular] <=> H+ [cytosol] + Methyl beta-D-galactoside [cytosol] (rxn11404; gapfilling)
2 H+ [extracellular] + N-Carbamyl-L-glutamate [extracellular] <=> 2 H+ [cytosol] + N-Carbamyl-L-glutamate [cytosol] (rxn11406; gapfilling)
H+ [extracellular] + L-Threonine phosphate [extracellular] <=> H+ [cytosol] + L-Threonine phosphate [cytosol] (rxn11407; gapfilling)
4-Hydroxy-benzylalcohol [extracellular] <=> 4-Hydroxy-benzylalcohol [cytosol] (rxn12376; gapfilling)
Anthranilate [extracellular] <=> Anthranilate [cytosol] (rxn12383; gapfilling)
Phenylcarbinol [extracellular] <=> Phenylcarbinol [cytosol] (rxn12384; gapfilling)
SALC [extracellular] <=> SALC [cytosol] (rxn12401; gapfilling)
Octane [extracellular] <=> Octane [cytosol] (rxn12402; gapfilling)
D-Aspartate [extracellular] <=> D-Aspartate [cytosol] (rxn12404; gapfilling)
4-Guanidinobutanoate [extracellular] <=> 4-Guanidinobutanoate [cytosol] (rxn12407; gapfilling)
benzylacetate [extracellular] <=> benzylacetate [cytosol] (rxn12408; gapfilling)
ethylsalicylate [extracellular] <=> ethylsalicylate [cytosol] (rxn12409; gapfilling)
Aspirin [extracellular] <=> Aspirin [cytosol] (rxn12410; gapfilling)
4-hydroxybenzylacetate [extracellular] <=> 4-hydroxybenzylacetate [cytosol] (rxn12411; gapfilling)
Dihydrocaffeic acid [extracellular] <=> Dihydrocaffeic acid [cytosol] (rxn12412; gapfilling)
Fe [extracellular] <=> Fe [cytosol] (rxn12420; gapfilling)
H2O [cytosol] + ATP [cytosol] + Toluol [extracellular] => ADP [cytosol] + Phosphate [cytosol] + H+ [cytosol] + Toluol [cytosol] (rxn12443; gapfilling)
2 H+ [extracellular] + Carbamoylphosphate [extracellular] <=> 2 H+ [cytosol] + Carbamoylphosphate [cytosol] (rxn12519; gapfilling)
H+ [extracellular] + D-Allose [extracellular] <=> H+ [cytosol] + D-Allose [cytosol] (rxn12520; gapfilling)
H+ [extracellular] + D-Threonine [extracellular] <=> H+ [cytosol] + D-Threonine [cytosol] (rxn12521; gapfilling)
H+ [extracellular] + 2-Oxobutyrate [extracellular] <=> H+ [cytosol] + 2-Oxobutyrate [cytosol] (rxn12522; gapfilling)
H+ [extracellular] + ala-L-glu-L [extracellular] <=> H+ [cytosol] + ala-L-glu-L [cytosol] (rxn12523; gapfilling)
H+ [extracellular] + alpha-Methyl-D-glucoside [extracellular] <=> H+ [cytosol] + alpha-Methyl-D-glucoside [cytosol] (rxn12524; gapfilling)
H+ [extracellular] + MEK [extracellular] <=> H+ [cytosol] + MEK [cytosol] (rxn12525; gapfilling)
H+ [cytosol] + GLUM [extracellular] <=> H+ [extracellular] + GLUM [cytosol] (rxn12526; gapfilling)
H+ [cytosol] + Lanthionine [extracellular] <=> H+ [extracellular] + Lanthionine [cytosol] (rxn12527; gapfilling)
H+ [extracellular] + Acetylcysteine [extracellular] <=> H+ [cytosol] + Acetylcysteine [cytosol] (rxn12528; gapfilling)
H+ [extracellular] + Glycerol [extracellular] <=> H+ [cytosol] + Glycerol [cytosol] (rxn12529; gapfilling)
  requires: glycerol:H+ symporter Gup1 OR Glycerol proton symporter of the plasma membrane OR Glycerol proton symporter of the plasma membrane, subject to glucose-induced inactivation OR glycerol:H+ symporter, variant OR glucose-inactivated glycerol proton symporter STL1
H+ [extracellular] + D-Aspartate [extracellular] <=> H+ [cytosol] + D-Aspartate [cytosol] (rxn12530; gapfilling)
H+ [extracellular] + D-Methionine [extracellular] <=> H+ [cytosol] + D-Methionine [cytosol] (rxn12531; gapfilling)
H+ [extracellular] + Xylitol [extracellular] <=> H+ [cytosol] + Xylitol [cytosol] (rxn12532; gapfilling)
H+ [cytosol] + Phenethylamine [extracellular] <=> H+ [extracellular] + Phenethylamine [cytosol] (rxn12533; gapfilling)
H+ [extracellular] + Djenkolate [extracellular] <=> H+ [cytosol] + Djenkolate [cytosol] (rxn12534; gapfilling)
H+ [extracellular] + Isethionate [extracellular] <=> H+ [cytosol] + Isethionate [cytosol] (rxn12535; gapfilling)
H+ [extracellular] + sorbate [extracellular] <=> H+ [cytosol] + sorbate [cytosol] (rxn12536; gapfilling)
H+ [extracellular] + D-fructose-6-phosphate [extracellular] <=> H+ [cytosol] + D-fructose-6-phosphate [cytosol] (rxn12537; gapfilling)
H+ [extracellular] + Tween 80 [extracellular] <=> H+ [cytosol] + Tween 80 [cytosol] (rxn12538; gapfilling)
H+ [extracellular] + Salicin [extracellular] <=> H+ [cytosol] + Salicin [cytosol] (rxn12540; gapfilling)
H+ [extracellular] + Ethionine [extracellular] <=> H+ [cytosol] + Ethionine [cytosol] (rxn12541; gapfilling)
H+ [extracellular] + gly-asn-L [extracellular] <=> H+ [cytosol] + gly-asn-L [cytosol] (rxn12542; gapfilling)
2 H+ [extracellular] + sebacate [extracellular] <=> 2 H+ [cytosol] + sebacate [cytosol] (rxn12543; gapfilling)
H+ [extracellular] + met-L-ala-L [extracellular] <=> H+ [cytosol] + met-L-ala-L [cytosol] (rxn12544; gapfilling)
3 H+ [extracellular] + 3-Oxalomalate [extracellular] <=> 3 H+ [cytosol] + 3-Oxalomalate [cytosol] (rxn12545; gapfilling)
H+ [extracellular] + Lactitol dihydrate [extracellular] <=> H+ [cytosol] + Lactitol dihydrate [cytosol] (rxn12546; gapfilling)
H+ [extracellular] + 2',3'-Cyclic GMP [extracellular] <=> H+ [cytosol] + 2',3'-Cyclic GMP [cytosol] (rxn12547; gapfilling)
H+ [extracellular] + Amylotriose [extracellular] <=> H+ [cytosol] + Amylotriose [cytosol] (rxn12548; gapfilling)
H+ [extracellular] + 4-Hydroxybenzoate [extracellular] <=> H+ [cytosol] + 4-Hydroxybenzoate [cytosol] (rxn12549; gapfilling)
  requires: 4-hydroxybenzoate transporter
H+ [extracellular] + 2-Oxovalerate [extracellular] <=> H+ [cytosol] + 2-Oxovalerate [cytosol] (rxn12550; gapfilling)
H+ [extracellular] + D-Lyxitol [extracellular] <=> H+ [cytosol] + D-Lyxitol [cytosol] (rxn12551; gapfilling)
H+ [extracellular] + Gly-Met [extracellular] <=> H+ [cytosol] + Gly-Met [cytosol] (rxn12552; gapfilling)
H+ [extracellular] + Glycerone [extracellular] <=> H+ [cytosol] + Glycerone [cytosol] (rxn12553; gapfilling)
H+ [extracellular] + Taurine [extracellular] <=> H+ [cytosol] + Taurine [cytosol] (rxn12554; gapfilling)
H+ [extracellular] + Gly-Gln [extracellular] <=> H+ [cytosol] + Gly-Gln [cytosol] (rxn12555; gapfilling)
H+ [extracellular] + Decanoate [extracellular] <=> H+ [cytosol] + Decanoate [cytosol] (rxn12556; gapfilling)
2 H+ [extracellular] + S-Citramalate [extracellular] <=> 2 H+ [cytosol] + S-Citramalate [cytosol] (rxn12557; gapfilling)
2 H+ [extracellular] + Ala-Leu [extracellular] <=> 2 H+ [cytosol] + Ala-Leu [cytosol] (rxn12558; gapfilling)
H+ [extracellular] + butanesulfonate [extracellular] <=> H+ [cytosol] + butanesulfonate [cytosol] (rxn12559; gapfilling)
H+ [extracellular] + Hypotaurine [extracellular] <=> H+ [cytosol] + Hypotaurine [cytosol] (rxn12560; gapfilling)